Metabolic pathways in Corynebacterium striatum (part 1 of 3)
Subsystem of iCstr1115FB23 (BioModels MODEL2304270002), a genome-scale metabolic model of Corynebacterium striatum. It holds 465 reactions and 396 genes.

1. 3-hydroxycinnamate hydroxylase, EC 1.14.13.127
   3-hydroxycinnamic acid + H+ + NADH + O2 => 2,3-dihydroxicinnamic acid + H2O + NAD+  (default)
   Genes: I6I72_RS07430 [I6I72_07430]

2. 2,3-dihydroxycinnamate 1,2-dioxygenase, EC 1.13.11.16
   2,3-dihydroxicinnamic acid + O2 => H+ + 2-hydroxy-6-ketononatrienedioate  (default)

3. 4-Aminobutyraldehyde:NAD+ oxidoreductase, EC 1.2.1.3
   4-Aminobutanal + H2O + NADP+ <=> 4-Aminobutanoate + 2 H+ + NADPH  (default)
   Genes: I6I72_RS07485 [I6I72_07485] or exaC [I6I72_08920]

4. 4-aminobutyrate transaminase, EC 2.6.1.19
   4-Aminobutanoate + 2-Oxoglutarate => L-Glutamate + Succinic semialdehyde  (default)
   Genes: gabT [I6I72_03585]

5. Acetylornithine transaminase, EC 2.6.1.11
   N2-Acetyl-L-ornithine + 2-Oxoglutarate <=> N-Acetyl-L-glutamate 5-semialdehyde + L-Glutamate  (default)
   Genes: I6I72_RS13450 [I6I72_13450]

6. N-acetyl-g-glutamyl-phosphate reductase, EC 1.2.1.38
   N-Acetyl-L-glutamate 5-semialdehyde + NADP+ + Phosphate <=> N-Acetyl-L-glutamyl 5-phosphate + H+ + NADPH  (default)
   Genes: argC [I6I72_13435]

7. L-alanine transaminase, EC 2.6.1.2
   2-Oxoglutarate + L-Alanine <=> L-Glutamate + Pyruvate  (default)
   Genes: I6I72_RS08750 [I6I72_08750] or dapC [I6I72_01900]

8. 5-aminopentanoate:2-oxoglutarate aminotransferase, EC 2.6.1.48
   5-Aminopentanoate + 2-Oxoglutarate <=> L-Glutamate + 5-Oxopentanoate  (default)

9. Aspartate transaminase, EC 2.6.1.1
   2-Oxoglutarate + L-Aspartate <=> L-Glutamate + Oxaloacetate  (default)
   Genes: I6I72_RS08750 [I6I72_08750]

10. Dihydrofolate synthase, EC 6.3.2.12, 6.3.2.17
   ATP + Dihydropteroate + L-Glutamate => ADP + 7,8-Dihydrofolate + H+ + Phosphate  (default)
   Genes: folC [I6I72_10565]

11. Dihydrofolate reductase, EC 1.5.1.3
   7,8-Dihydrofolate + H+ + NADPH <=> NADP+ + 5,6,7,8-Tetrahydrofolate  (default)

12. Phosphoribosylaminoimidazolecarboxamide formyltransferase, EC 2.1.2.3
   10-Formyltetrahydrofolate + 5-Amino-1-(5-Phospho-D-ribosyl)imidazole-4-carboxamide <=> 5-Formamido-1-(5-phospho-D-ribosyl)imidazole-4-carboxamide + 5,6,7,8-Tetrahydrofolate  (default)
   Genes: purH [I6I72_02780]

13. IMP cyclohydrolase, EC 2.1.2.3, 3.5.4.10
   H2O + IMP <=> 5-Formamido-1-(5-phospho-D-ribosyl)imidazole-4-carboxamide  (default)
   Genes: purH [I6I72_02780]

14. Formate-tetrahydrofolate ligase, EC 6.3.4.3
   ATP + Formate + 5,6,7,8-Tetrahydrofolate => 10-Formyltetrahydrofolate + ADP + Phosphate  (default)
   Genes: I6I72_RS00460 [I6I72_00460]

15. Phosphoribosylglycinamide formyltransferase, EC 2.1.2.2
   10-Formyltetrahydrofolate + N1-(5-Phospho-D-ribosyl)glycinamide <=> N2-Formyl-N1-(5-phospho-D-ribosyl)glycinamide + H+ + 5,6,7,8-Tetrahydrofolate  (default)
   Genes: purT [I6I72_09030] or purN [I6I72_02785]

16. Glycine cleavage complex, EC 2.1.2.10
   S Aminomethyldihydrolipoylprotein CH6NS2X + 5,6,7,8-Tetrahydrofolate => Dihydrolipolprotein H2S2X + 5,10-Methylenetetrahydrofolate + Ammonium  (default)
   Genes: gcvT [I6I72_11460] or (gcvH [I6I72_11455] and gcvT [I6I72_11460])

17. Glycine hydroxymethyltransferase, reversible, EC 2.1.2.1
   L-Serine + 5,6,7,8-Tetrahydrofolate <=> Glycine + H2O + 5,10-Methylenetetrahydrofolate  (default)
   Genes: glyA [I6I72_02175]

18. Glycine-cleavage complex, EC 1.4.4.2
   Glycine + H+ + Lipoylprotein S2X => S Aminomethyldihydrolipoylprotein CH6NS2X + CO2  (default)
   Genes: gcvT [I6I72_11460] or gcvP [I6I72_11465]

19. Glycine Cleavage System, EC 1.4.4.2, 1.8.1.4, 2.1.2.10
   Glycine + NAD+ + 5,6,7,8-Tetrahydrofolate => CO2 + 5,10-Methylenetetrahydrofolate + NADH + Ammonium  (default)
   Genes: gcvH [I6I72_11455] or gcvT [I6I72_11460] or gcvP [I6I72_11465] or (gcvH [I6I72_11455] and gcvP [I6I72_11465])

20. Glycine cleavage system, cytosol, EC 1.4.4.2, 1.8.1.4, 2.1.2.10
   CO2 + 5,10-Methylenetetrahydrofolate + NADH + Ammonium => Glycine + NAD+ + 5,6,7,8-Tetrahydrofolate  (default)
   Genes: gcvT [I6I72_11460]

21. Phosphoribosylglycinamide synthase, EC 6.3.4.13
   ATP + Glycine + 5-Phospho-beta-D-ribosylamine <=> ADP + N1-(5-Phospho-D-ribosyl)glycinamide + H+ + Phosphate  (default)
   Genes: purD [I6I72_09500]

22. GAR transformylase-T, EC 2.1.2.-
   ATP + Formate + N1-(5-Phospho-D-ribosyl)glycinamide => ADP + N2-Formyl-N1-(5-phospho-D-ribosyl)glycinamide + H+ + Phosphate  (default)
   Genes: purT [I6I72_09030]

23. 3-methyl-2-oxobutanoate hydroxymethyltransferase, EC 2.1.2.11
   3-Methyl-2-oxobutanoate + H2O + 5,10-Methylenetetrahydrofolate => 2-Dehydropantoate + 5,6,7,8-Tetrahydrofolate  (default)
   Genes: panB [I6I72_10555]

24. 2-dehydropantoate 2-reductase, EC 1.1.1.169
   2-Dehydropantoate + H+ + NADPH => NADP+ + (R)-Pantoate  (default)
   Genes: I6I72_RS09290 [I6I72_09290]

25. Pantothenate synthase, EC 6.3.2.1
   Beta-Alanine + ATP + (R)-Pantoate => AMP + H+ + (R)-Pantothenate + Diphosphate  (default)
   Genes: panC [I6I72_10550] or I6I72_RS09285 [I6I72_09285]

26. Pantothenate kinase, EC 2.7.1.33
   ATP + (R)-Pantothenate => D-4'-Phosphopantothenate + ADP + H+  (default)
   Genes: coaA [I6I72_02180]

27. 4'-Phosphopantothenate:L-cysteine ligase, EC 6.3.2.5
   D-4'-Phosphopantothenate + ATP + L-Cysteine => N-((R)-4-Phosphopantothenoyl)-L-cysteine + AMP + H+ + Diphosphate  (default)
   Genes: coaBC [I6I72_00805]

28. Phosphopantothenoylcysteine decarboxylase, EC 4.1.1.36
   N-((R)-4-Phosphopantothenoyl)-L-cysteine + H+ => CO2 + Pantetheine 4'-phosphate  (default)
   Genes: coaBC [I6I72_00805]

29. Pantetheine-phosphate adenylyltransferase, EC 2.7.7.3
   ATP + H+ + Pantetheine 4'-phosphate => Dephospho-CoA + Diphosphate  (default)
   Genes: coaD [I6I72_00885]

30. Dephospho-CoA kinase, EC 2.7.1.24
   ATP + Dephospho-CoA => ADP + CoA + H+  (default)
   Genes: coaE [I6I72_13325]

31. ATP:pantetheine 4-phosphotransferase, EC 2.7.1.33, 2.7.1.34
   ATP + Pantetheine <=> ADP + H+ + Pantetheine 4'-phosphate  (default)
   Genes: coaA [I6I72_02180]

32. Methylenetetrahydrofolate dehydrogenase (NADP), EC 1.5.1.5
   5,10-Methylenetetrahydrofolate + NADP+ <=> 5,10-Methenyltetrahydrofolate + NADPH  (default)
   Genes: I6I72_RS04305 [I6I72_04305]

33. Methenyltetrahydrofolate cyclohydrolase, EC 1.5.1.15, 3.5.4.9
   H2O + 5,10-Methenyltetrahydrofolate <=> 10-Formyltetrahydrofolate + H+  (default)
   Genes: I6I72_RS00460 [I6I72_00460] or I6I72_RS04305 [I6I72_04305]

34. 5,10-methylenetetrahydrofolate reductase (NADH), EC 1.5.1.20
   H+ + 5,10-Methylenetetrahydrofolate + NADH => 5-Methyltetrahydrofolate + NAD+  (default)
   Genes: I6I72_RS07125 [I6I72_07125]

35. Methionine synthase, EC 2.1.1.13
   5-Methyltetrahydrofolate + L-Homocysteine => L-Methionine + 5,6,7,8-Tetrahydrofolate  (default)
   Genes: metE [I6I72_07120]

36. Methionine adenosyltransferase, EC 2.5.1.6
   ATP + H2O + L-Methionine => S-Adenosyl-L-methionine + Phosphate + Diphosphate  (default)
   Genes: metK [I6I72_07745] or metK [I6I72_00800]

37. Oxygen Independent coproporphyrinogen-III oxidase, EC 1.3.98.3, 1.3.99.22
   2 S-Adenosyl-L-methionine + Coproporphyrinogen III => 2 CO2 + 2 5'-Deoxyadenosine + 2 L-Methionine + Protoporphyrinogen IX  (default)
   Genes: hemW [I6I72_10930]

38. Homocysteine S-methyltransferase, EC 2.1.1.10
   S-Adenosyl-L-methionine + L-Homocysteine => S-Adenosyl-L-homocysteine + H+ + L-Methionine  (default)
   Genes: rsmH [I6I72_11625] or mmuM [I6I72_03810]

39. S-adenosylhomocysteine nucleosidase, EC 3.2.2.9
   S-Adenosyl-L-homocysteine + H2O => Adenine + S-Ribosyl-L-homocysteine  (default)
   Genes: I6I72_RS08865 [I6I72_08865]

40. Adenine phosphoribosyltransferase, EC 2.4.2.7, 2.4.2.8
   Adenine + 5-Phospho-alpha-D-ribose 1-diphosphate => AMP + Diphosphate  (default)
   Genes: I6I72_RS13090 [I6I72_13090]

41. S-ribosylhomocysteine cleavage enzyme, EC 4.4.1.21
   S-Ribosyl-L-homocysteine => 4,5-dihydroxy-2,3-pentanedione + L-Homocysteine  (default)
   Genes: I6I72_RS05525 [I6I72_05525]

42. Adenosylhomocysteinase, EC 3.3.1.1
   S-Adenosyl-L-homocysteine + H2O <=> Adenosine + L-Homocysteine  (default)

43. Adenosine hydrolase, EC 3.2.2.1, 3.2.2.7, 3.2.2.8
   Adenosine + H2O => Adenine + D-Ribose  (default)
   Genes: uriH [I6I72_12820]

44. 5 methyltetrahydropteroyltriglutamate homocysteine S methyltransferase, EC 2.1.1.14
   L-Homocysteine + 5 Methyltetrahydropteroyltri L glutamate C25H36N8O12 => Tetrahydropteroyltri L glutamate C24H34N8O12 + L-Methionine  (default)
   Genes: metE [I6I72_07120]

45. Uroporphyrinogen methyltransferase, EC 2.1.1.107
   2 S-Adenosyl-L-methionine + Uroporphyrinogen III => 2 S-Adenosyl-L-homocysteine + Dihydrosirohydrochlorin + H+  (default)
   Genes: cobA [I6I72_03460]

46. Sirohydrochlorin dehydrogenase (NAD), EC 1.3.1.76
   Dihydrosirohydrochlorin + NAD+ => 2 H+ + NADH + Sirohydrochlorin  (default)
   Genes: cobA [I6I72_03460]

47. Sirohydrochlorin ferrochelatase, EC 4.99.1.4
   Fe2+ + Sirohydrochlorin => 2 H+ + Siroheme C42H36FeN4O16  (default)
   Genes: cobA [I6I72_03460] or I6I72_RS03470 [I6I72_03470]

48. 5 10 methylenetetrahydrofolatereductase  NADPH, EC 1.5.1.20
   H+ + 5,10-Methylenetetrahydrofolate + NADPH => 5-Methyltetrahydrofolate + NADP+  (default)
   Genes: I6I72_RS07125 [I6I72_07125]

49. Thymidylate synthase, EC 2.1.1.45
   DUMP + 5,10-Methylenetetrahydrofolate => 7,8-Dihydrofolate + DTMP  (default)
   Genes: I6I72_RS02930 [I6I72_02930]

50. DTMP kinase, EC 2.7.4.12, 2.7.4.13, 2.7.4.9
   ATP + DTMP <=> ADP + DTDP  (default)
   Genes: I6I72_RS03430 [I6I72_03430]

51. Nucleoside-diphosphate kinase (ATP:dTDP), EC 2.7.4.6
   ATP + DTDP <=> ADP + DTTP  (default)
   Genes: ndk [I6I72_10595]

52. Nucleoside triphosphate pyrophosphorylase (dttp), EC 3.6.1.19, 3.6.1.9
   DTTP + H2O => DTMP + H+ + Diphosphate  (default)
   Genes: I6I72_RS02270 [I6I72_02270] or I6I72_RS04000 [I6I72_04000]

53. 5'-nucleotidase (dTMP), EC 3.1.3.35, 3.1.3.5, 3.1.3.89
   DTMP + H2O => Phosphate + Thymidine  (default)
   Genes: I6I72_RS07115 [I6I72_07115]

54. Thymidine kinase (ATP:thymidine), EC 2.7.1.145, 2.7.1.21
   ATP + Thymidine => ADP + DTMP + H+  (default)

55. Thymidine phosphorylase, EC 2.4.2.2, 2.4.2.4
   Phosphate + Thymidine <=> 2-Deoxy-D-ribose 1-phosphate + Thymine  (default)

56. Thymidylate synthase (FAD dependent), EC 2.1.1.148
   DUMP + H+ + 5,10-Methylenetetrahydrofolate + NADPH => DTMP + NADP+ + 5,6,7,8-Tetrahydrofolate  (default)
   Genes: thyX [I6I72_12400]

57. Glutamine synthetase, EC 6.3.1.2
   ATP + L-Glutamate + Ammonium => ADP + L-Glutamine + H+ + Phosphate  (default)
   Genes: I6I72_RS11270 [I6I72_11270] or glnA [I6I72_11430]

58. Anthranilate synthase, EC 4.1.3.27
   Chorismate + L-Glutamine => Anthranilate + L-Glutamate + H+ + Pyruvate  (default)
   Genes: I6I72_RS07415 [I6I72_07415] or (trpD [I6I72_07410] and I6I72_RS07420 [I6I72_07420]) or (I6I72_RS07415 [I6I72_07415] and I6I72_RS07420 [I6I72_07420])

59. Anthranilate phosphoribosyltransferase, EC 2.4.2.18
   Anthranilate + 5-Phospho-alpha-D-ribose 1-diphosphate => Diphosphate + N-(5-Phospho-D-ribosyl)anthranilate  (default)
   Genes: trpD [I6I72_07410] or I6I72_RS07415 [I6I72_07415]

60. Phosphoribosylanthranilate isomerase (irreversible), EC 5.3.1.24
   N-(5-Phospho-D-ribosyl)anthranilate => 1-(2-Carboxyphenylamino)-1-deoxy-D-ribulose 5-phosphate  (default)
   Genes: trpCF [I6I72_07405] or priA [I6I72_11890]

61. Indole-3-glycerol-phosphate synthase, EC 4.1.1.48
   1-(2-Carboxyphenylamino)-1-deoxy-D-ribulose 5-phosphate + H+ => C'-(3-Indolyl)-glycerol 3-phosphate + CO2 + H2O  (default)
   Genes: trpCF [I6I72_07405] or I6I72_RS07415 [I6I72_07415] or I6I72_RS11915 [I6I72_11915]

62. Tryptophan synthase (indoleglycerol phosphate), EC 4.2.1.20
   C'-(3-Indolyl)-glycerol 3-phosphate + L-Serine => Glyceraldehyde 3-phosphate + H2O + L-Tryptophan  (default)
   Genes: trpB [I6I72_07400] or (trpA [I6I72_07395] and trpB [I6I72_07400])

63. 1-deoxy-D-xylulose 5-phosphate synthase, EC 2.2.1.7
   Glyceraldehyde 3-phosphate + H+ + Pyruvate => CO2 + 1-deoxy-D-xylulose 5-phosphate  (default)
   Genes: dxs [I6I72_12920]

64. 1-deoxy-D-xylulose reductoisomerase, EC 1.1.1.267
   1-deoxy-D-xylulose 5-phosphate + H+ + NADPH => 2-C-methyl-D-erythritol 4-phosphate + NADP+  (default)
   Genes: dxr [I6I72_12225]

65. 2-C-methyl-D-erythritol 4-phosphate cytidylyltransferase, EC 2.7.7.60
   2-C-methyl-D-erythritol 4-phosphate + CTP + H+ => 4-(cytidine 5'-diphospho)-2-C-methyl-D-erythritol + Diphosphate  (default)
   Genes: ispD [I6I72_09380]

66. 4-(cytidine 5'-diphospho)-2-C-methyl-D-erythritol kinase, EC 2.7.1.148
   4-(cytidine 5'-diphospho)-2-C-methyl-D-erythritol + ATP => 2-phospho-4-(cytidine 5'-diphospho)-2-C-methyl-D-erythritol + ADP + H+  (default)
   Genes: I6I72_RS02550 [I6I72_02550]

67. 2-C-methyl-D-erythritol 2,4-cyclodiphosphate synthase, EC 4.6.1.12
   2-phospho-4-(cytidine 5'-diphospho)-2-C-methyl-D-erythritol => 2-C-methyl-D-erythritol 2,4-cyclodiphosphate + CMP  (default)
   Genes: ispF [I6I72_09385]

68. Fructose-bisphosphate aldolase, EC 4.1.2.13
   D-Fructose 1,6-bisphosphate <=> Dihydroxyacetone phosphate + Glyceraldehyde 3-phosphate  (default)
   Genes: fbaA [I6I72_09000]

69. Methylglyoxal synthase, EC 4.2.3.3
   Dihydroxyacetone phosphate => Methylglyoxal + Phosphate  (default)
   Genes: none (spontaneous)

70. Aldose reductase (methylglyoxal), EC 1.1.1.-
   H+ + Methylglyoxal + NADPH => Acetol cytosol + NADP+  (default)
   Genes: I6I72_RS10370 [I6I72_10370]

71. Glyoxalase I; Ni-dependent, EC 4.4.1.5
   (R)-S-Lactoylglutathione <=> Reduced glutathione + Methylglyoxal  (default)

72. Glutathione oxidoreductase, EC 1.8.1.7
   Oxidized glutathione + H+ + NADPH <=> 2 Reduced glutathione + NADP+  (default)
   Genes: mtr [I6I72_12250]

73. Glutathione peridoxase, EC 1.11.1.9
   2 Reduced glutathione + Hydrogen peroxide => Oxidized glutathione + 2 H2O  (default)
   Genes: I6I72_RS12615 [I6I72_12615]

74. Quinolinate synthase, EC 2.5.1.72
   Dihydroxyacetone phosphate + Iminoaspartate => 2 H2O + Phosphate + Quinolinate + H+  (default)
   Genes: nadA [I6I72_02885]

75. Nicotinate-nucleotide diphosphorylase (carboxylating), EC 2.4.2.19
   2 H+ + 5-Phospho-alpha-D-ribose 1-diphosphate + Quinolinate => CO2 + Nicotinate D-ribonucleotide + Diphosphate  (default)
   Genes: nadC [I6I72_02875]

76. Nicotinate-nucleotide adenylyltransferase, EC 2.7.7.1, 2.7.7.18
   ATP + H+ + Nicotinate D-ribonucleotide <=> Deamino-NAD+ + Diphosphate  (default)
   Genes: nadD [I6I72_10685]

77. Deamino-NAD+ nucleotidohydrolase, EC 3.6.1.22, 3.6.1.9
   Deamino-NAD+ + H2O => AMP + 2 H+ + Nicotinate D-ribonucleotide  (default)
   Genes: I6I72_RS03300 [I6I72_03300]

78. NAD synthase (nh3), EC 6.3.1.5, 6.3.5.1
   ATP + Deamino-NAD+ + Ammonium => AMP + H+ + NAD+ + Diphosphate  (default)
   Genes: nadE [I6I72_09810]

79. Triose-phosphate isomerase, EC 5.3.1.1
   Dihydroxyacetone phosphate <=> Glyceraldehyde 3-phosphate  (default)
   Genes: tpiA [I6I72_00715]

80. Glyceraldehyde-3-phosphate dehydrogenase, EC 1.2.1.12, 1.2.1.59
   Glyceraldehyde 3-phosphate + NAD+ + Phosphate <=> 3-Phospho-D-glyceroyl phosphate + H+ + NADH  (default)
   Genes: gap [I6I72_00725] or I6I72_RS02365 [I6I72_02365]

81. Phosphoglycerate kinase, EC 2.7.2.3
   3-Phospho-D-glycerate + ATP <=> 3-Phospho-D-glyceroyl phosphate + ADP  (default)
   Genes: I6I72_RS00720 [I6I72_00720]

82. Transaldolase, EC 2.2.1.2
   Glyceraldehyde 3-phosphate + Sedoheptulose 7-phosphate <=> D-Erythrose 4-phosphate + D-Fructose 6-phosphate  (default)
   Genes: tal [I6I72_00690]

83. 3-deoxy-D-arabino-heptulosonate 7-phosphate synthetase, EC 2.5.1.54
   D-Erythrose 4-phosphate + H2O + Phosphoenolpyruvate => 2-Dehydro-3-deoxy-D-arabino-heptonate 7-phosphate + Phosphate  (default)
   Genes: I6I72_RS11580 [I6I72_11580]

84. 3-dehydroquinate synthase, EC 4.2.3.4
   2-Dehydro-3-deoxy-D-arabino-heptonate 7-phosphate => 3-Dehydroquinate + Phosphate  (default)
   Genes: aroB [I6I72_13255]

85. 3-dehydroquinate dehydratase, irreversible, EC 4.2.1.10
   3-Dehydroquinate => 3-Dehydroshikimate + H2O  (default)
   Genes: clpB [I6I72_08970] or aroQ [I6I72_13260]

86. Shikimate dehydrogenase, EC 1.1.1.25, 1.1.1.282
   3-Dehydroshikimate + H+ + NADPH <=> NADP+ + Shikimate  (default)
   Genes: I6I72_RS13235 [I6I72_13235]

87. Shikimate kinase, EC 2.7.1.71
   ATP + Shikimate => ADP + H+ + Shikimate 5-phosphate  (default)
   Genes: I6I72_RS13250 [I6I72_13250]

88. 3-phosphoshikimate 1-carboxyvinyltransferase, EC 2.5.1.19
   Phosphoenolpyruvate + Shikimate 5-phosphate <=> 5-O-(1-Carboxyvinyl)-3-phosphoshikimate + Phosphate  (default)
   Genes: aroA [I6I72_03375]

89. Chorismate synthase, EC 4.2.3.5
   5-O-(1-Carboxyvinyl)-3-phosphoshikimate => Chorismate + Phosphate  (default)
   Genes: aroC [I6I72_13245]

90. Chorismate mutase, EC 5.4.99.5
   Chorismate => Prephenate  (default)
   Genes: I6I72_RS02830 [I6I72_02830]

91. Prephenate dehydrogenase, EC 1.3.1.12
   NAD+ + Prephenate => 3-(4-Hydroxyphenyl)pyruvate + CO2 + NADH  (default)
   Genes: I6I72_RS06395 [I6I72_06395]

92. Tyrosine transaminase, EC 2.6.1.1, 2.6.1.5, 2.6.1.57, 2.6.1.9
   2-Oxoglutarate + L-Tyrosine <=> 3-(4-Hydroxyphenyl)pyruvate + L-Glutamate  (default)
   Genes: I6I72_RS08750 [I6I72_08750] or pdxR [I6I72_04260]

93. Glutamate 5-kinase, EC 2.7.2.11
   ATP + L-Glutamate => ADP + L-Glutamate 5-phosphate  (default)
   Genes: proB [I6I72_10640]

94. Glutamate-5-semialdehyde dehydrogenase, EC 1.2.1.41
   L-Glutamate 5-phosphate + H+ + NADPH => L-Glutamate 5-semialdehyde + NADP+ + Phosphate  (default)
   Genes: I6I72_RS10680 [I6I72_10680]

95. L-glutamate 5-semialdehyde dehydratase (spontaneous)
   L-Glutamate 5-semialdehyde => 1-Pyrroline-5-carboxylate + H2O + H+  (default)
   Genes: none (spontaneous)

96. 1-pyrroline-5-carboxylate dehydrogenase, EC 1.2.1.88, 1.5.1.12
   1-Pyrroline-5-carboxylate + 2 H2O + NAD+ => L-Glutamate + H+ + NADH  (default)
   Genes: I6I72_RS08875 [I6I72_08875]

97. Glutamate dehydrogenase (NADP), EC 1.4.1.13, 1.4.1.3, 1.4.1.4
   L-Glutamate + H2O + NADP+ <=> 2-Oxoglutarate + H+ + NADPH + Ammonium  (default)
   Genes: gdhA [I6I72_11955]

98. D-alanine transaminase, EC 2.6.1.21
   2-Oxoglutarate + D-Alanine <=> D-Glutamate + Pyruvate  (default)
   Genes: I6I72_RS04790 [I6I72_04790]

99. Glutamate racemase, EC 5.1.1.3
   D-Glutamate <=> L-Glutamate  (default)
   Genes: murI [I6I72_09900]

100. Glutamyl-tRNA synthetase, EC 6.1.1.17, 6.1.1.24
   ATP + L-Glutamate + TRNA (Glu) => AMP + L-Glutamyl-tRNA(Glu) + Diphosphate  (default)
   Genes: gltX [I6I72_00995] or gluQRS [I6I72_06305]

101. Glutamyl-tRNA reductase, EC 1.2.1.70
   L-Glutamyl-tRNA(Glu) + H+ + NADPH => L-Glutamate 1-semialdehyde + NADP+ + TRNA (Glu)  (default)
   Genes: I6I72_RS05295 [I6I72_05295]

102. Glutamate-1-semialdehyde aminotransferase, EC 5.4.3.8
   L-Glutamate 1-semialdehyde <=> 5-Amino-4-oxopentanoate  (default)
   Genes: hemL [I6I72_05225]

103. Porphobilinogen synthase, EC 4.2.1.24
   2 5-Amino-4-oxopentanoate => 2 H2O + H+ + Porphobilinogen  (default)
   Genes: hemB [I6I72_05280]

104. Hydroxymethylbilane synthase, EC 2.5.1.61, 4.3.1.8
   H2O + 4 Porphobilinogen => Hydroxymethylbilane + 4 Ammonium  (default)
   Genes: hemC [I6I72_05290]

105. Uroporphyrinogen-III synthase, EC 4.2.1.75
   Hydroxymethylbilane => H2O + Uroporphyrinogen III  (default)
   Genes: I6I72_RS05285 [I6I72_05285]

106. Uroporphyrinogen decarboxylase (uroporphyrinogen III), EC 4.1.1.37
   4 H+ + Uroporphyrinogen III => 4 CO2 + Coproporphyrinogen III  (default)
   Genes: hemE [I6I72_05265]

107. Coproporphyrinogen oxidase (O2 required), EC 1.3.3.3
   Coproporphyrinogen III + 2 H+ + O2 => 2 CO2 + 2 H2O + Protoporphyrinogen IX  (default)
   Genes: hemW [I6I72_10930]

108. Histidinol-phosphate transaminase, EC 2.6.1.9
   L-Glutamate + 3-(Imidazol-4-yl)-2-oxopropyl phosphate => 2-Oxoglutarate + L-Histidinol phosphate  (default)
   Genes: I6I72_RS11865 [I6I72_11865] or hisC [I6I72_06465]

109. Isocitrate dehydrogenase (NADP), EC 1.1.1.42
   Isocitrate + NADP+ <=> 2-Oxoglutarate + CO2 + NADPH  (default)
   Genes: I6I72_RS04220 [I6I72_04220] or I6I72_RS04195 [I6I72_04195]

110. Isoleucine transaminase, EC 2.6.1.42
   2-Oxoglutarate + L-Isoleucine <=> (S)-3-Methyl-2-oxopentanoate + L-Glutamate  (default)
   Genes: I6I72_RS11490 [I6I72_11490]

111. Leucine transaminase, EC 2.6.1.42, 2.6.1.6, 2.6.1.67
   2-Oxoglutarate + L-Leucine <=> 4-Methyl-2-oxopentanoate + L-Glutamate  (default)
   Genes: I6I72_RS11490 [I6I72_11490]

112. Leucine transaminase (irreversible), EC 2.6.1.42, 2.6.1.6, 2.6.1.67
   4-Methyl-2-oxopentanoate + L-Glutamate => 2-Oxoglutarate + L-Leucine  (default)

113. Phenylalanine transaminase, EC 2.6.1.1, 2.6.1.5, 2.6.1.57, 2.6.1.9
   2-Oxoglutarate + L-Phenylalanine <=> L-Glutamate + Phenylpyruvate  (default)
   Genes: I6I72_RS08750 [I6I72_08750] or pdxR [I6I72_04260]

114. Ornithine transacetylase, EC 2.3.1.35
   N2-Acetyl-L-ornithine + L-Glutamate <=> N-Acetyl-L-glutamate + Ornithine  (default)
   Genes: argJ [I6I72_13440]

115. Acetylglutamate kinase, EC 2.7.2.8
   N-Acetyl-L-glutamate + ATP => N-Acetyl-L-glutamyl 5-phosphate + ADP  (default)
   Genes: argB [I6I72_13445]

116. Ornithine carbamoyltransferase, EC 2.1.3.3
   Carbamoyl phosphate + Ornithine <=> L-Citrulline + H+ + Phosphate  (default)
   Genes: argF [I6I72_13420]

117. Argininosuccinate synthase, EC 6.3.4.5
   L-Aspartate + ATP + L-Citrulline => AMP + N(omega)-(L-Arginino)succinate + H+ + Diphosphate  (default)
   Genes: I6I72_RS13465 [I6I72_13465]

118. Argininosuccinate lyase, EC 4.3.2.1
   N(omega)-(L-Arginino)succinate <=> L-Arginine + Fumarate  (default)
   Genes: argH [I6I72_13470]

119. Arginine deiminase, EC 3.5.3.6
   L-Arginine + H2O => L-Citrulline + Ammonium  (default)
   Genes: I6I72_RS03635 [I6I72_03635]

120. Arginase, EC 3.5.3.1
   L-Arginine + H2O => L_Ornithine + Urea  (default)

121. Urea carboxylase, EC 6.3.4.6
   ATP + Bicarbonate + Urea <=> ADP + Allophanate + H+ + Phosphate  (default)

122. Allophanate hydrolase, EC 3.5.1.54
   Allophanate + H2O + 3 H+ => 2 CO2 + 2 Ammonium  (default)
   Genes: I6I72_RS03785 [I6I72_03785]

123. L Arginine pyruvate transaminase, EC 2.6.1.84
   L-Arginine + Pyruvate <=> 2-Oxoarginine + L-Alanine  (default)

124. Alanine racemase, EC 5.1.1.1
   L-Alanine <=> D-Alanine  (default)
   Genes: I6I72_RS11690 [I6I72_11690] or alr [I6I72_04560]

125. D-alanine-D-alanine ligase (reversible), EC 6.3.2.4
   2 D-Alanine + ATP <=> ADP + D-Alanyl-D-alanine + H+ + Phosphate  (default)
   Genes: I6I72_RS11675 [I6I72_11675] or I6I72_RS00925 [I6I72_00925]

126. UDP-N-acetylmuramoyl-L-alanine synthetase, EC 6.3.2.8
   L-Alanine + ATP + UDP-N-acetylmuramate => ADP + H+ + Phosphate + UDP-N-acetylmuramoyl-L-alanine  (default)
   Genes: murC [I6I72_11670]

127. UDP-N-acetylmuramoyl-L-alanyl-D-glutamate synthetase, EC 6.3.2.9
   ATP + D-Glutamate + UDP-N-acetylmuramoyl-L-alanine => ADP + H+ + Phosphate + UDP-N-acetylmuramoyl-L-alanyl-D-glutamate  (default)
   Genes: murD [I6I72_11655]

128. Valine-pyruvate aminotransferase, EC 2.6.1.66
   3-Methyl-2-oxobutanoate + L-Alanine <=> Pyruvate + L-Valine  (default)
   Genes: pdxR [I6I72_04260]

129. 2-aceto-2-hydroxybutanoate synthase, EC 2.2.1.6
   2-Oxobutanoate + H+ + Pyruvate => (S)-2-Aceto-2-hydroxybutanoate + CO2  (default)
   Genes: ilvN [I6I72_01160] or I6I72_RS01165 [I6I72_01165] or I6I72_RS03535 [I6I72_03535]

130. Acetolactate synthase, EC 2.2.1.6
   H+ + 2 Pyruvate => (S)-2-Acetolactate + CO2  (default)
   Genes: I6I72_RS03535 [I6I72_03535] or (ilvN [I6I72_01160] and I6I72_RS01165 [I6I72_01165])

131. Ketol-acid reductoisomerase (2,3-dihydroxy-3-methylbutanoate), EC 1.1.1.383, 1.1.1.86
   (R)-2,3-Dihydroxy-3-methylbutanoate + NADP+ <=> (S)-2-Acetolactate + H+ + NADPH  (default)
   Genes: ilvC [I6I72_01155]

132. L-lactate dehydrogenase, EC 1.1.1.27
   L-Lactate + NAD+ <=> H+ + NADH + Pyruvate  (default)
   Genes: I6I72_RS08375 [I6I72_08375] or I6I72_RS13455 [I6I72_13455]

133. Methylisocitrate lyase, EC 4.1.3.30
   Methylisocitrate <=> Pyruvate + Succinate  (default)
   Genes: prpB [I6I72_04060]

134. Pyruvate carboxylase, EC 6.4.1.1
   ATP + Bicarbonate + Pyruvate => ADP + H+ + Oxaloacetate + Phosphate  (default)
   Genes: I6I72_RS04040 [I6I72_04040]

135. Citrate synthase, EC 2.3.3.1, 2.3.3.16, 2.3.3.3
   Acetyl-CoA + H2O + Oxaloacetate => Citrate + CoA + H+  (default)
   Genes: I6I72_RS03005 [I6I72_03005]

136. Aconitate hydratase, EC 4.2.1.3
   Citrate <=> Isocitrate  (default)
   Genes: can [I6I72_00570]

137. 2-methylcitrate synthase, EC 2.3.3.5
   H2O + Oxaloacetate + Propanoyl-CoA => 2-Methylcitrate + CoA + H+  (default)
   Genes: I6I72_RS04055 [I6I72_04055]

138. 2-methylcitrate dehydratase, EC 4.2.1.79
   2-Methylcitrate => Cis-2-Methylaconitate + H2O  (default)
   Genes: prpD [I6I72_04065]

139. 2-methylisocitrate dehydratase, EC 4.2.1.99
   Cis-2-Methylaconitate + H2O <=> Methylisocitrate  (default)
   Genes: can [I6I72_00570]

140. Malate dehydrogenase, EC 1.1.1.299, 1.1.1.37
   L-Malate + NAD+ <=> H+ + NADH + Oxaloacetate  (default)
   Genes: I6I72_RS10545 [I6I72_10545] or I6I72_RS10845 [I6I72_10845] or I6I72_RS13455 [I6I72_13455]

141. Phosphoenolpyruvate carboxykinase (GTP), EC 4.1.1.32
   GTP + Oxaloacetate => CO2 + GDP + Phosphoenolpyruvate  (default)
   Genes: I6I72_RS08635 [I6I72_08635]

142. Dihydroxyacetone phosphotransferase, EC 2.7.1.121
   Dihydroxyacetone + Phosphoenolpyruvate => Dihydroxyacetone phosphate + Pyruvate  (default)
   Genes: (dhaK [I6I72_12795] and dhaL [I6I72_12800]) or (I6I72_RS12560 [I6I72_12560] and ptsP [I6I72_12575] and dhaM [I6I72_12805])

143. Pyruvate dehydrogenase, EC 1.2.1.51, 1.2.4.1, 1.8.1.4, 2.3.1.12
   CoA + NAD+ + Pyruvate => Acetyl-CoA + CO2 + NADH  (default)
   Genes: (aceE [I6I72_11195] and sucB [I6I72_11475]) or (aceE [I6I72_11195] and sucB [I6I72_11475] and lpdA [I6I72_05605])

144. Acetyl-CoA C-acetyltransferase, EC 2.3.1.9
   2 Acetyl-CoA <=> Acetoacetyl-CoA + CoA  (default)
   Genes: I6I72_RS07995 [I6I72_07995] or I6I72_RS02460 [I6I72_02460] or I6I72_RS03815 [I6I72_03815]

145. 3-hydroxyacyl-CoA dehydrogenase (acetoacetyl-CoA), EC 1.1.1.35
   Acetoacetyl-CoA + H+ + NADH <=> (S)-3-Hydroxybutanoyl-CoA + NAD+  (default)
   Genes: I6I72_RS07985 [I6I72_07985] or I6I72_RS02425 [I6I72_02425]

146. 3-hydroxyacyl-CoA dehydratase (3-hydroxybutanoyl-CoA), EC 4.2.1.150, 4.2.1.17, 4.2.1.55
   (S)-3-Hydroxybutanoyl-CoA <=> Crotonoyl-CoA + H2O  (default)
   Genes: I6I72_RS08000 [I6I72_08000] or I6I72_RS02450 [I6I72_02450]

147. 3-hydroxyacyl-CoA dehydrogenase (acetoacetyl-CoA), EC 1.1.1.35
   (S)-3-Hydroxybutanoyl-CoA + NAD+ => Acetoacetyl-CoA + H+ + NADH  (default)
   Genes: I6I72_RS07985 [I6I72_07985] or I6I72_RS02425 [I6I72_02425]

148. Acetyl-CoA carboxylase, EC 6.4.1.2
   Acetyl-CoA + ATP + Bicarbonate => ADP + H+ + Malonyl CoA + Phosphate  (default)
   Genes: I6I72_RS04030 [I6I72_04030] or I6I72_RS03790 [I6I72_03790]

149. Malonyl-CoA Decarboxylase cytoplasmic, EC 4.1.1.9
   H+ + Malonyl CoA => Acetyl-CoA + CO2  (default)
   Genes: I6I72_RS08580 [I6I72_08580] and I6I72_RS03985 [I6I72_03985] and I6I72_RS04030 [I6I72_04030]

150. Homoserine O trans acetylase, EC 2.3.1.31
   Acetyl-CoA + L-Homoserine => O Acetyl L homoserine + CoA  (default)
   Genes: metX [I6I72_04295]

151. O acetylhomoserine  thiol  lyase, EC 2.5.1.49
   O Acetyl L homoserine + Hydrogen sulfide => Acetate + L-Homocysteine  (default)
   Genes: I6I72_RS04290 [I6I72_04290]

152. Acetate kinase, EC 2.7.2.1, 2.7.2.15
   Acetate + ATP <=> Acetyl phosphate + ADP  (default)
   Genes: purT [I6I72_09030] or I6I72_RS09055 [I6I72_09055]

153. Acylphosphatase (2), EC 3.6.1.7
   Acetyl phosphate + H2O => Acetate + H+ + Phosphate  (default)
   Genes: I6I72_RS11990 [I6I72_11990]

154. Succinyl-CoA:acetate CoA transferase, EC 2.8.3.18
   Acetate + Succinyl-CoA <=> Acetyl-CoA + Succinate  (default)
   Genes: I6I72_RS09645 [I6I72_09645]

155. 2-isopropylmalate synthase, EC 2.3.3.13
   3-Methyl-2-oxobutanoate + Acetyl-CoA + H2O => 3-Carboxy-3-hydroxy-4-methylpentanoate + CoA + H+  (default)
   Genes: leuA [I6I72_06205]

156. 2-isopropylmalate hydratase, EC 4.2.1.33
   2-Isopropylmaleate + H2O <=> 3-Carboxy-3-hydroxy-4-methylpentanoate  (default)
   Genes: leuD [I6I72_00945] and leuC [I6I72_00950]

157. Phosphotransacetylase, EC 2.3.1.8
   Acetyl-CoA + Phosphate <=> Acetyl phosphate + CoA  (default)
   Genes: pta [I6I72_09050]